Organism: Homo sapiens
Source: CollecTRI
Content: signed transcription factor to target gene interactions collected from curated and text-mined resources

Activated targets (2):
- RBL2 (RB transcriptional corepressor like 2): TRRUST; PMID 22431919
- BCAR1 (BCAR1 scaffold protein, Cas family member): SIGNOR, TRRUST; PMID 22431919

Repressed targets (5):
- EGR1 (early growth response 1): SIGNOR; PMID 20506119
- EGR2 (early growth response 2): SIGNOR; PMID 20506119
- EGR3 (early growth response 3): SIGNOR; PMID 20506119
- GFI1 (growth factor independent 1 transcriptional repressor): SIGNOR; PMID 16923394
- TNFSF10 (TNF superfamily member 10): SIGNOR; PMID 22128144

Transcription factor: NAB2 (NGFI-A binding protein 2)
